# RNF25
Organism: Homo sapiens
Identifier: Q96BH1
Protein name: E3 ubiquitin-protein ligase RNF25

Regulation collected from pathway and interaction resources:
1. BIRC6+RPS27A complex activates RNF25 [SIGNOR; PMID 34199813]
2. BIRC6+UBA52 complex activates RNF25 [SIGNOR; PMID 34199813]
3. BIRC6+UBB complex activates RNF25 [SIGNOR; PMID 34199813]
4. BIRC6+UBC complex activates RNF25 [SIGNOR; PMID 34199813]
5. RPS27A+UBE2A complex activates RNF25 [SIGNOR; PMID 34199813]
6. RPS27A+UBE2B complex activates RNF25 [SIGNOR; PMID 34199813]
7. RPS27A+UBE2C complex activates RNF25 [SIGNOR; PMID 34199813]
8. RPS27A+UBE2D1 complex activates RNF25 [SIGNOR; PMID 34199813]
9. RPS27A+UBE2D2 complex activates RNF25 [SIGNOR; PMID 34199813]
10. RPS27A+UBE2D3 complex activates RNF25 [SIGNOR; PMID 34199813]
11. RPS27A+UBE2D4 complex activates RNF25 [SIGNOR; PMID 34199813]
12. RPS27A+UBE2E1 complex activates RNF25 [SIGNOR; PMID 34199813]
13. RPS27A+UBE2E2 complex activates RNF25 [SIGNOR; PMID 34199813]
14. RPS27A+UBE2E3 complex activates RNF25 [SIGNOR; PMID 34199813]
15. RPS27A+UBE2G1 complex activates RNF25 [SIGNOR; PMID 34199813]
16. RPS27A+UBE2G2 complex activates RNF25 [SIGNOR; PMID 34199813]
17. RPS27A+UBE2H complex activates RNF25 [SIGNOR; PMID 34199813]
18. RPS27A+UBE2I complex activates RNF25 [SIGNOR; PMID 34199813]
19. RPS27A+UBE2J1 complex activates RNF25 [SIGNOR; PMID 34199813]
20. RPS27A+UBE2J2 complex activates RNF25 [SIGNOR; PMID 34199813]
21. RPS27A+UBE2K complex activates RNF25 [SIGNOR; PMID 34199813]
22. RPS27A+UBE2L3 complex activates RNF25 [SIGNOR; PMID 34199813]
23. RPS27A+UBE2L5 complex activates RNF25 [SIGNOR; PMID 34199813]
24. RPS27A+UBE2L6 complex activates RNF25 [SIGNOR; PMID 34199813]
25. RPS27A+UBE2M complex activates RNF25 [SIGNOR; PMID 34199813]
26. RPS27A+UBE2N complex activates RNF25 [SIGNOR; PMID 34199813]
27. RPS27A+UBE2NL complex activates RNF25 [SIGNOR; PMID 34199813]
28. RPS27A+UBE2Q1 complex activates RNF25 [SIGNOR; PMID 34199813]
29. RPS27A+UBE2Q2 complex activates RNF25 [SIGNOR; PMID 34199813]
30. RPS27A+UBE2R2 complex activates RNF25 [SIGNOR; PMID 34199813]
31. RPS27A+UBE2S complex activates RNF25 [SIGNOR; PMID 34199813]
32. RPS27A+UBE2T complex activates RNF25 [SIGNOR; PMID 34199813]
33. RPS27A+UBE2U complex activates RNF25 [SIGNOR; PMID 34199813]
34. RPS27A+UBE2V1 complex activates RNF25 [SIGNOR; PMID 34199813]
35. RPS27A+UBE2V2 complex activates RNF25 [SIGNOR; PMID 34199813]
36. RPS27A+UBE2W complex activates RNF25 [SIGNOR; PMID 34199813]
37. RPS27A+UBE2Z complex activates RNF25 [SIGNOR; PMID 34199813]
38. UBA52+UBE2A complex activates RNF25 [SIGNOR; PMID 34199813]
39. UBA52+UBE2B complex activates RNF25 [SIGNOR; PMID 34199813]
40. UBA52+UBE2C complex activates RNF25 [SIGNOR; PMID 34199813]
41. UBA52+UBE2D1 complex activates RNF25 [SIGNOR; PMID 34199813]
42. UBA52+UBE2D2 complex activates RNF25 [SIGNOR; PMID 34199813]
43. UBA52+UBE2D3 complex activates RNF25 [SIGNOR; PMID 34199813]
44. UBA52+UBE2D4 complex activates RNF25 [SIGNOR; PMID 34199813]
45. UBA52+UBE2E1 complex activates RNF25 [SIGNOR; PMID 34199813]
46. UBA52+UBE2E2 complex activates RNF25 [SIGNOR; PMID 34199813]
47. UBA52+UBE2E3 complex activates RNF25 [SIGNOR; PMID 34199813]
48. UBA52+UBE2G1 complex activates RNF25 [SIGNOR; PMID 34199813]
49. UBA52+UBE2G2 complex activates RNF25 [SIGNOR; PMID 34199813]
50. UBA52+UBE2H complex activates RNF25 [SIGNOR; PMID 34199813]
51. UBA52+UBE2I complex activates RNF25 [SIGNOR; PMID 34199813]
52. UBA52+UBE2J1 complex activates RNF25 [SIGNOR; PMID 34199813]
53. UBA52+UBE2J2 complex activates RNF25 [SIGNOR; PMID 34199813]
54. UBA52+UBE2K complex activates RNF25 [SIGNOR; PMID 34199813]
55. UBA52+UBE2L3 complex activates RNF25 [SIGNOR; PMID 34199813]
56. UBA52+UBE2L5 complex activates RNF25 [SIGNOR; PMID 34199813]
57. UBA52+UBE2L6 complex activates RNF25 [SIGNOR; PMID 34199813]
58. UBA52+UBE2M complex activates RNF25 [SIGNOR; PMID 34199813]
59. UBA52+UBE2N complex activates RNF25 [SIGNOR; PMID 34199813]
60. UBA52+UBE2NL complex activates RNF25 [SIGNOR; PMID 34199813]
61. UBA52+UBE2Q1 complex activates RNF25 [SIGNOR; PMID 34199813]
62. UBA52+UBE2Q2 complex activates RNF25 [SIGNOR; PMID 34199813]
63. UBA52+UBE2R2 complex activates RNF25 [SIGNOR; PMID 34199813]
64. UBA52+UBE2S complex activates RNF25 [SIGNOR; PMID 34199813]
65. UBA52+UBE2T complex activates RNF25 [SIGNOR; PMID 34199813]
66. UBA52+UBE2U complex activates RNF25 [SIGNOR; PMID 34199813]
67. UBA52+UBE2V1 complex activates RNF25 [SIGNOR; PMID 34199813]
68. UBA52+UBE2V2 complex activates RNF25 [SIGNOR; PMID 34199813]
69. UBA52+UBE2W complex activates RNF25 [SIGNOR; PMID 34199813]
70. UBA52+UBE2Z complex activates RNF25 [SIGNOR; PMID 34199813]
71. UBB+UBE2A complex activates RNF25 [SIGNOR; PMID 34199813]
72. UBB+UBE2B complex activates RNF25 [SIGNOR; PMID 34199813]
73. UBB+UBE2C complex activates RNF25 [SIGNOR; PMID 34199813]
74. UBB+UBE2D1 complex activates RNF25 [SIGNOR; PMID 34199813]
75. UBB+UBE2D2 complex activates RNF25 [SIGNOR; PMID 34199813]
76. UBB+UBE2D3 complex activates RNF25 [SIGNOR; PMID 34199813]
77. UBB+UBE2D4 complex activates RNF25 [SIGNOR; PMID 34199813]
78. UBB+UBE2E1 complex activates RNF25 [SIGNOR; PMID 34199813]
79. UBB+UBE2E2 complex activates RNF25 [SIGNOR; PMID 34199813]
80. UBB+UBE2E3 complex activates RNF25 [SIGNOR; PMID 34199813]
81. UBB+UBE2G1 complex activates RNF25 [SIGNOR; PMID 34199813]
82. UBB+UBE2G2 complex activates RNF25 [SIGNOR; PMID 34199813]
83. UBB+UBE2H complex activates RNF25 [SIGNOR; PMID 34199813]
84. UBB+UBE2I complex activates RNF25 [SIGNOR; PMID 34199813]
85. UBB+UBE2J1 complex activates RNF25 [SIGNOR; PMID 34199813]
86. UBB+UBE2J2 complex activates RNF25 [SIGNOR; PMID 34199813]
87. UBB+UBE2K complex activates RNF25 [SIGNOR; PMID 34199813]
88. UBB+UBE2L3 complex activates RNF25 [SIGNOR; PMID 34199813]
89. UBB+UBE2L5 complex activates RNF25 [SIGNOR; PMID 34199813]
90. UBB+UBE2L6 complex activates RNF25 [SIGNOR; PMID 34199813]
91. UBB+UBE2M complex activates RNF25 [SIGNOR; PMID 34199813]
92. UBB+UBE2N complex activates RNF25 [SIGNOR; PMID 34199813]
93. UBB+UBE2NL complex activates RNF25 [SIGNOR; PMID 34199813]
94. UBB+UBE2Q1 complex activates RNF25 [SIGNOR; PMID 34199813]
95. UBB+UBE2Q2 complex activates RNF25 [SIGNOR; PMID 34199813]
96. UBB+UBE2R2 complex activates RNF25 [SIGNOR; PMID 34199813]
97. UBB+UBE2S complex activates RNF25 [SIGNOR; PMID 34199813]
98. UBB+UBE2T complex activates RNF25 [SIGNOR; PMID 34199813]
99. UBB+UBE2U complex activates RNF25 [SIGNOR; PMID 34199813]
100. UBB+UBE2V1 complex activates RNF25 [SIGNOR; PMID 34199813]
101. UBB+UBE2V2 complex activates RNF25 [SIGNOR; PMID 34199813]
102. UBB+UBE2W complex activates RNF25 [SIGNOR; PMID 34199813]
103. UBB+UBE2Z complex activates RNF25 [SIGNOR; PMID 34199813]
104. UBC+UBE2A complex activates RNF25 [SIGNOR; PMID 34199813]
105. UBC+UBE2B complex activates RNF25 [SIGNOR; PMID 34199813]
106. UBC+UBE2C complex activates RNF25 [SIGNOR; PMID 34199813]
107. UBC+UBE2D1 complex activates RNF25 [SIGNOR; PMID 34199813]
108. UBC+UBE2D2 complex activates RNF25 [SIGNOR; PMID 34199813]
109. UBC+UBE2D3 complex activates RNF25 [SIGNOR; PMID 34199813]
110. UBC+UBE2D4 complex activates RNF25 [SIGNOR; PMID 34199813]
111. UBC+UBE2E1 complex activates RNF25 [SIGNOR; PMID 34199813]
112. UBC+UBE2E2 complex activates RNF25 [SIGNOR; PMID 34199813]
113. UBC+UBE2E3 complex activates RNF25 [SIGNOR; PMID 34199813]
114. UBC+UBE2G1 complex activates RNF25 [SIGNOR; PMID 34199813]
115. UBC+UBE2G2 complex activates RNF25 [SIGNOR; PMID 34199813]
116. UBC+UBE2H complex activates RNF25 [SIGNOR; PMID 34199813]
117. UBC+UBE2I complex activates RNF25 [SIGNOR; PMID 34199813]
118. UBC+UBE2J1 complex activates RNF25 [SIGNOR; PMID 34199813]
119. UBC+UBE2J2 complex activates RNF25 [SIGNOR; PMID 34199813]
120. UBC+UBE2K complex activates RNF25 [SIGNOR; PMID 34199813]
121. UBC+UBE2L3 complex activates RNF25 [SIGNOR; PMID 34199813]
122. UBC+UBE2L5 complex activates RNF25 [SIGNOR; PMID 34199813]
123. UBC+UBE2L6 complex activates RNF25 [SIGNOR; PMID 34199813]
124. UBC+UBE2M complex activates RNF25 [SIGNOR; PMID 34199813]
125. UBC+UBE2N complex activates RNF25 [SIGNOR; PMID 34199813]
126. UBC+UBE2NL complex activates RNF25 [SIGNOR; PMID 34199813]
127. UBC+UBE2Q1 complex activates RNF25 [SIGNOR; PMID 34199813]
128. UBC+UBE2Q2 complex activates RNF25 [SIGNOR; PMID 34199813]
129. UBC+UBE2R2 complex activates RNF25 [SIGNOR; PMID 34199813]
130. UBC+UBE2S complex activates RNF25 [SIGNOR; PMID 34199813]
131. UBC+UBE2T complex activates RNF25 [SIGNOR; PMID 34199813]
132. UBC+UBE2U complex activates RNF25 [SIGNOR; PMID 34199813]
133. UBC+UBE2V1 complex activates RNF25 [SIGNOR; PMID 34199813]
134. UBC+UBE2V2 complex activates RNF25 [SIGNOR; PMID 34199813]
135. UBC+UBE2W complex activates RNF25 [SIGNOR; PMID 34199813]
136. UBC+UBE2Z complex activates RNF25 [SIGNOR; PMID 34199813]
137. Binding partners, no direction known: RELA [CancerCellMap, HPRD, Lit-BM-17, NetPath, SPIKE, Wang; PMID 12748188, 16189514]; UBE2D1 [HINT, HuRI, IntAct, Lit-BM-17; PMID 14517261, 33961781, 19549727, 19690564, 32296183]; UBE2D2 [HINT, IntAct, Lit-BM-17; PMID 14517261, 24901938, 26475854, 33961781, 19549727, 19690564, 26186194]; UBE2D3 [DIP, HINT, HuRI, IntAct, Lit-BM-17; PMID 16462746, 33961781, 19549727, 19690564, 32296183]; UBE2D4 [HINT, IntAct, Lit-BM-17; PMID 33961781, 36949045, 19549727, 19690564]; UBE2E1 [HINT, IntAct, Lit-BM-17; PMID 33961781, 19549727, 19690564]; UBE2E2 [HINT, IntAct; PMID 33961781, 19549727]; UBE2E3 [HINT, IntAct, Lit-BM-17; PMID 24901938, 26475854, 33961781, 19549727, 19690564]

Intercellular roles and location: intracellular
NetPath pathways: Tumor necrosis factor (TNF) alpha